4-amino-L-phenylalanyl-[CmlP-peptidyl-carrier-protein] 3-hydroxylase
EC 1.14.99.65
Class: Oxidoreductases > Acting on paired donors, with incorporation or reduction of molecular oxygen > Miscellaneous
Systematic name: 4-amino-L-phenylalanyl-[CmlP-peptidyl-carrier-protein],acceptor:oxygen 3-oxidoreductase
Also called: cmlA (gene name)

Reaction
* 4-amino-L-phenylalanyl-[CmlP-peptidyl-carrier-protein] + reduced acceptor + O2 = 2-(4-aminophenyl)-L-seryl-[CmlP-peptidyl-carrier-protein] + acceptor + H2O

Substrates
* 4-amino-L-phenylalanyl-[CmlP-peptidyl-carrier-protein]; reduced acceptor; O2

Products
* 2-(4-aminophenyl)-L-seryl-[CmlP-peptidyl-carrier-protein]; acceptor; H2O

Comment
* The enzyme, characterized from the bacterium Streptomyces venezuelae, participates in the biosynthesis of the antibiotic chloramphenicol. It carries an oxygen-bridged dinuclear iron cluster. The native electron donor remains unknown, and the enzyme was assayed in vitro using sodium dithionite. The enzyme only acts on its substrate when it is loaded onto the peptidyl-carrier domain of the CmlP non-ribosomal peptide synthase.

Orthologs
* 4-amino-L-phenylalanyl-[CmlP-peptidyl-carrier-protein] 3-hydroxylase (cmlA, K23752)

History
* EC 1.14.99.65 created 2019

References
* Makris TM et al. A family of diiron monooxygenases catalyzing amino acid beta-hydroxylation in antibiotic biosynthesis. Proc Natl Acad Sci U S A 107:15391-6 (2010) PMID:20713732
